MNXR159640: Galactolipid acylhydrolase (MGDG)(16:2(9Z,12Z)/16:3(6Z,9Z,12Z))

Reaction: (6Z,9Z,12Z)-hexadecatrienoate (C16:3) + (9Z,12Z)-hexadecadienoate + Galactosylglycerol = 1,2-Diacyl-3-O-galactosyl-sn-glycerol(16:2(9Z,12Z)/16:3(6Z,9Z,12Z)) + 2 H2O
Not balanced or not checked.

The same reaction in each source database:
- BiGG MGDGH_HDDE_HDTE_h (Galactolipid acylhydrolase (MGDG)(16:2(9Z,12Z)/16:3(6Z,9Z,12Z))): Galactosylglycerol C9H18O8 + 2 H+ + (6Z,9Z,12Z)-hexadecatrienoate (C16:3) + (9Z,12Z)-hexadecadienoate = 2 H2O H2O + 1,2-Diacyl-3-O-galactosyl-sn-glycerol(16:2(9Z,12Z)/16:3(6Z,9Z,12Z))
